PANX2 (Homo sapiens): relations recorded in Comparative Toxicogenomics Database
This database curates links between chemicals and genes. Its gene-to-gene pairs are inferred by rule, often only because both genes are linked to the same chemical, so the cited papers may not show a direct effect.

PANX2 has its expression controlled by NOG [PMID 27188386].
PANX2 is affected by Aflatoxin B2 alpha [PMID 30157460]; Arsenic [PMID 32525701]; Arsenic Trioxide [PMID 20458559]; CH-223191 [PMID 28655636]; Copper [PMID 20971185]; Delta(9)-tetrahydrocannabinol [PMID 29691375]; N(alpha)-methyl-L-tryptophan [PMID 31054353]; N-methyl-4-phenylpyridinium [PMID 24810058]; O-methyleugenol [PMID 32234424]; Resveratrol [PMID 23557933]; S-(1,2-dichlorovinyl)-L-cysteine [PMID 35811015]; acrylamide [PMID 28959563, 32763439]; aflatoxin B1 [PMID 27153756]; aristolochic acid A [PMID 33212167]; benzo[a]pyrene [PMID 27901495, 35870112]; bortezomib [PMID 20977926]; butanal [PMID 26079696]; cinnamaldehyde [PMID 19524605]; cyclosporin A [PMID 27989131]; diallyl trisulfide [PMID 34995734]; dicrotophos [PMID 28302478]; dorsomorphin [PMID 27188386]; lead(0) [PMID 28903495]; lipopolysaccharide [PMID 35811015]; nickel atom [PMID 25583101].
PANX2 is affected by ozone [PMID 35430440]; p-chloromercuribenzoic acid [PMID 26272509, 27188386]; paracetamol [PMID 22230336]; permethrin [PMID 37047231]; phenylmercury acetate [PMID 26272509, 27188386]; sodium arsenite [PMID 25493608, 34032870, 37682722]; sulforaphane [PMID 31838189]; temozolomide [PMID 31758290]; tunicamycin [PMID 29453283]; valproic acid [PMID 29154799].